A biosynthetic gene cluster
Organism: Pendulispora brunnea (NCBI taxon 2905690)
Biosynthetic class: PKS, Type I
Locus: CP089982.1, positions 4175312-4289959. Evidence linking the locus to the compound: Correlation of genomic and metabolomic data [doi:10.1016/j.chempr.2024.04.019]
Annotation: completeness unknown, quality questionable.

References: doi:10.1016/j.chempr.2024.04.019

This cluster makes Sorangicin P (MIBiG BGC0003292).

Compounds
Sorangicin P: C48H59O10, 796.4190 Da; SMILES O=C(O[C@H]1C=C[C@@](C/C=C/C=C\C=C(C)\C(O[C@@H]2[C@@H](C)[C@@H](C/C=C/3)O[C@@H]4C2)C4=O)([H])O[C@@]1([H])/C(C)=C/[C@H](C)CC/C=C/C(O)=O)/C=C\C=C/C=C/[C@H]5O[C@@H]6C[C@H]5O[C@@H]3[C@@H]6C; bioactivity: Antibiotic (antibacterial); structure evidence: Other (Purification and structure elucidation) [doi:10.1016/j.chempr.2024.04.019]; NMR [doi:10.1016/j.chempr.2024.04.019]; Mass spectrometry [doi:10.1016/j.chempr.2024.04.019]